Pathway figure: Photoperiod: Handling and Causing Stress in Plants
Paper: The Photoperiod: Handling and Causing Stress in Plants. Venja M. Roeber, et al. Front Plant Sci. 2021;12:781988. PMC8821921, F3
Candidate Homo sapiens genes, from OCR of the figure and alias matching: CCR1, SOS1, SOS2

Caption: Molecular mechanisms involved in photoperiod-dependent responses to cold, drought, and osmotic stress. (A) During cold stress (indicated by the ice crystal), CBF gene expression is upregulated and induces the expression of COR genes resulting in cold acclimation. Under short-day (SD) conditions, CBF genes are strongly induced causing cold acclimation. Under warmer long-day (LD) conditions, PIF4 and PIF7, which are under the control of phyB, are higher expressed resulting in an inhibition of CBF gene expression. As days shorten, e.g., during autumn, this repression falls away resulting in cold acclimation. GI is also induced by colder temperatures and blocks the CBF genes, whereas CDF1 promotes the expression of CBF. GI also promotes freezing tolerance in a CBF-independent manner (dashed line). In addition, HOS1, another photoperiod-dependent flowering-inducing component inhibits CBF gene expression thereby blocking cold acclimation. Figure adapted from . (B) Drought stress results in biosynthesis of abscisic acid (ABA) leading to ABA-dependent gene regulation causing drought escape (left) and drought tolerance (right). The increased ABA levels promote earlier flowering (drought escape, left part) under LD but not under SD conditions. Under LD conditions, GI is activated and activates the expression of florigen genes (TSF and FT via CO) triggering the activation of SOC1 and inducing flowering. SOC1 in turn contributes to TSF upregulation boosting SOC1 activity. ABA also induces the expression and activity of ABF3 and ABF4. ABF3/4, together with their interacting partner, the NF-Y complex, binds to the SOC1 promoter and promotes its expression to accelerate flowering during drought escape. Under SD conditions, delay of flowering occurs during drought stress due to enhanced activity of repressors like FLC and SVP on SOC1 transcription. Under these SD conditions, GI is not activated (pale circle). Adapted from , and . In the drought tolerance signaling pathway (right part), GI forms a complex with EEL (ENHANCED EM LEVEL) thereby upregulating the diurnal expression of NCED3 (NINE-CIS-EPOXYCAROTENOID DIOXYGENASE3) encoding a rate-limiting enzyme in ABA synthesis. Furthermore, interaction between GI and miR172 results in a reduction of WRKY44 expression promoting sugar signaling and drought tolerance. Besides GI, also NUCLEAR FACTOR-Y (NF-Y) promotes drought tolerance. (C) In the absence of salt stress (-NaCl) GI represses SOS2 thus blocking the SOS pathway. Upon salt stress (+ NaCl), the proteasomal degradation of GI is promoted, releasing SOS2. Free SOS2 interacts with SOS3 to form an active SOS2–SOS3 protein kinase complex that translocates to the plasma membrane causing the phosphorylation and activation of SOS1 resulting in salt stress tolerance. Adapted from . For more information concerning the different pathways, please refer to section “Photoperiod and Freezing Tolerance” for cold stress, section “Photoperiod and Drought Stress” for drought stress, and section “Photoperiod and Osmotic Stress” for osmotic stress. Yellow background marks pathways taking place in LD conditions, a gray background indicates pathways during SD conditions. Gray lines mark the direct influence of specific photoperiod sensing components on stress responses. LD, long day; SD, short day; phyB, phytochrome B; PIF, PHYTOCHROME INTERACTING FACTOR; CBF, C-repeat/dehydration-responsive element-binding factor; COR, COLD-REGULATED; GI, GIGANTEA; HOS1, HIGH EXPRESSION OF OSMOTICALLY RESPONSIVE GENE1; CDF1, CYCLING DOF FACTOR1; ABA, abscisic acid; ABF, abscisic acid binding factor; CO, CONSTANS; TSF, TWIN SISTER OF FT; SOC1, SUPPRESSOR OF OVEREXPRESSOR OF CONSTANS; FLC, FLOWERING LOCUS C; SVP, SHORT VEGETATIVE PHASE; SOS, SALT OVERLAY SENSITIVE.
